# BMPR2 mutation
KEGG variant 659v1, Homo sapiens
Type: Loss of function
Gene: BMPR2  bone morphogenetic protein receptor type 2

## Variations
  mutations; OmimVar: 600799

## Networks
  TGFB signaling (nt06507)

## Diseases
  Primary pulmonary hypertension (H01619)

## References
  Southgate L et al. Molecular genetic framework underlying pulmonary arterial hypertension. Nat Rev Cardiol 17:85-95 (2020) PMID:31406341
  Morrell NW et al. Genetics and genomics of pulmonary arterial hypertension. Eur Respir J 53:1801899 (2019) PMID:30545973
